Pathway figure: DDR components regulate cytosolic RNA sensors-dependent IFNs and NFKB signaling pathways
Paper: When DNA-damage responses meet innate and adaptive immunity. Jie Tong, et al. Cell Mol Life Sci. 2024 Dec;81(1). PMC11023972, F3
Text mining of the figure suggests these Homo sapiens genes: MAVS, TRAF3, ATM, TBK1, IRF3, IRF7

Caption: DDR components regulate cytosolic RNA sensors-dependent IFNs and NF-κB signaling pathways. The cytosolic RNA sensors (e.g., RIG-I and MDA5) signal to MAVS (also known as IPS-1, VISA, and Cardif) and induce IFN-I production or NF-κB activation through the TBK1-IRF3/7 signaling pathway. To date, The cellular innate immune responses also have been implicated under the control of DDR components via RNA sensors-dependent IFNs or NF-κB signaling pathways. For example, the RIG-I or RNA polymerase III responds to mtRNA or viral-derived 5′-pppRNA in the context of DNA damage
